Curated chemical-gene interactions, Comparative Toxicogenomics Database
Organism: Oryctolagus cuniculus

The compound results in increased expression of mRNA:
- FOS (PMID 15582352)

Interactions in context:
- the compound binds to and results in increased activity of ESR1 protein (PMID 15994857)
- Methoxychlor inhibits the reaction [the compound binds to ESR1 protein] (PMID 9171990)
- nonylphenol inhibits the reaction [the compound binds to ESR1 protein] (PMID 9171990)
- o,p'-DDT inhibits the reaction [the compound binds to ESR1 protein] (PMID 9171990)
- Pentachlorophenol inhibits the reaction [the compound binds to ESR1 protein] (PMID 9171990)
- ESR2 protein affects the reaction [the compound results in decreased expression of MMP13 mRNA] (PMID 17612627)
- the compound inhibits the reaction [ESR2 protein results in increased expression of MMP13 mRNA] (PMID 17612627)
- the compound inhibits the reaction [IL1B protein affects the localization of and results in increased activity of RELA protein] (PMID 17068060)
- the compound inhibits the reaction [IL1B protein results in increased abundance of Nitric Oxide] (PMID 17068060)
- the compound inhibits the reaction [IL1B protein results in increased expression of NOS2 protein] (PMID 17068060)
- [the compound co-treated with Cholesterol] results in increased expression of NOS2 protein (PMID 12020746)
- [the compound co-treated with Cholesterol] results in increased expression of NOS3 mRNA (PMID 12020746)
- [Cholesterol co-treated with the compound] results in increased expression of PTGS2 mRNA (PMID 10964725)
- [the compound co-treated with PTGS2 protein] affects the susceptibility to Cholesterol (PMID 10964725)
- the compound promotes the reaction [PTGS2 results in increased abundance of Epoprostenol] (PMID 18806603)
- the compound results in increased expression of and results in increased activity of PTGS2 protein (PMID 18806603)
- ST1A8 protein results in increased sulfation of the compound (PMID 11181495)

Effects on cell and tissue processes:
- [Dexamethasone results in increased androgen metabolic process] which results in increased chemical synthesis of the compound, in Lacrimal Apparatus (PMID 16303967)

Compound: Estradiol (MeSH D004958)
